Redox cycling of a chemical by mitochondria leads to degeneration of nigrostriatal dopaminergic neurons (part 1 of 2)
Adverse outcome pathway 593, AOP-Wiki. Short name: Redox cycling and parkinsonian motor deficits

Abstract:
This Adverse Outcome Pathway (AOP) describes the linkage between excessive ROS production at the level of the mitochondrial respiratory chain and parkinsonian motor deficits, including Parkinson’s disease (PD). Interaction of a compound with complex I and/or III of the mitochondrial respiratory chain has been defined as the molecular initiating event (MIE) that triggers mitochondrial dysfunction, impaired proteostasis, which then cause degeneration of dopaminergic (DA) neurons of the nigra-striatal pathway. These causatively linked cellular key events result in motor deficit symptoms, typical of parkinsonian disorders including PD, described in this AOP as an Adverse Outcome (AO). This AOP also includes neuroinflammation as a KE and is intending the KER with degeneration of dopaminergic neurons as a causative link but the priority of the temporal sequence is not defined as neurodegeneration can be the cause as well the consequence of the KE neuroinflammation. Since the role DA neurons of the Substantia Nigra pars compacta (SNpc) projecting into the striatum is essential for motor control, the key events refer to these two brain structures, i.e. SNpc and striatum. The weight-of-evidence supporting the relationship between the described key events is mainly based on effects observed after an exposure to the well-known pesticide paraquat which will be used as a tool chemical to support this AOP.

Events in order:
1. Molecular initiating event: Redox cycling of a chemical by mitochondria [molecular level]
2. Key event: Elevated mitochondrial ROS and dysfunction [cellular level]
3. Key event: Proteostasis, impaired [cellular level]
4. Key event: Degeneration of dopaminergic neurons of the nigrostriatal pathway [organ level]
5. Adverse outcome: Parkinsonian motor deficits [individual level]

Causal links:
- Redox cycling of a chemical by mitochondria leads to Elevated mitochondrial ROS and dysfunction (adjacent)
- Elevated mitochondrial ROS and dysfunction leads to Proteostasis, impaired (adjacent)
- Proteostasis, impaired leads to Degeneration of dopaminergic neurons of the nigrostriatal pathway (adjacent)
- Degeneration of dopaminergic neurons of the nigrostriatal pathway leads to Parkinsonian motor deficits (adjacent)

Prototypical stressors: Paraquat (CAS 4685-14-7)

Taxa (evidence): human (high), rat (high), mice (high)
Life stages: Adult (high)
Sex: Male (high), Female (high)

Background:
Evidence from literature consistently indicates that a relationship exists between pesticide exposure and the onset of parkinsonian motor deficit (Ntzani et al., 2013, EFSA 2017). In 2017, the European Food Safety Authority (EFSA) started a project to provide a theoretical basis explaining the link between redox cycler and degeneration of nigrostriatal dopaminergic neurons leading to parkinsonian motor deficits (EFSA 2017). This project resulted in an AOP converging on the OECD-endorsed AOP 3 which describes the sequence of events from mitochondrial complex I inhibition to parkinsonian motor deficits. In the effort to develop an AOP network addressing parkinsonian motor deficits involving multiple MIEs, this AOP has been refined and updated based on recent scientific evidence.

Development strategy:
As an initial step in constructing AOPs relevant to Parkinson’s disease (PD), the process was guided by the scientific consensus that mitochondrial dysfunction and oxidative stress play a critical role in the degeneration of dopaminergic neurons in the substantia nigra pars compacta (SNpc), and that the loss of these neurons underlies the manifestation of parkinsonian motor symptoms. Based on this established knowledge, an initial conceptual framework was developed. For well-characterized KEs, evidence was obtained from seminal publications recommended by domain experts and supported with expert judgment. Empirical evidence for the KERs was provided using prototypical stressors identified from the literature, initially the herbicide paraquat, which is supported by epidemiological evidence and experimental data. In the updated version, additional redox cyclers were incorporated to identify further relevant studies through a stressor-based approach.

Regulatory relevance (Parkinsonian motor deficits):
Neurotoxic effects shall be carefully addressed and reported in routine required regulatory toxicological studies (acute toxicity studies,short-term toxicity studies, long term toxicity and carcinogenicity studies and reproductive toxicity studies). Regarding neurotoxicity in rodents, inclusion of neurotoxicity investigations in routine toxicology studies shall also be considered. For pesticide active substances the circumstances in which neurotoxicity studies should be performed are listed in Regulation (EU) No 283/2013:
Specific neurotoxicity studies in rodents shall be performed in case of one those following conditions:
- there is indication of neurotoxicity in routine toxicity studies carried out with the active substance;
- the active substance is a structurally related to known neurotoxic compound;
- the active substance has a neurotoxic mode of pesticidal action.
As a result, specific neurotoxicity studies are not routinely required for all pesticide active substances. Specific neurotoxicity testing becomes obligatory only if neurotoxicity has been observed during histopathological evaluation or in case of structural analogy with a known neurotoxic compound. Motor activity should be measured once in short-term repeated dose toxicity studies (OECD 407, 408 and 422) and several times in specific neurotoxicity studies (OECD 424, OECD 426 and cohort 2 of OECD 443). However, this is not a requirement in chronic toxicity studies unless neurotoxic effects have been reported in the shorter studies. The same test (measures horizontal and/or vertical movements in a test chamber) is implemented in both routine studies and neurotoxicity studies. Coordination and balance are evaluated by rotation or rotarod or pole tests, and gait abnormalities by forepaw stride length test. Those tests are not required by any repeated dose toxicity OECD guidelines and they can be optionally incorporated in the design of neurotoxicity studies OECD 424 and OECD 426.
Although motor deficits is the AO in this AOP, degeneration of DA neurons, is also considered an adverse effect in the regulatory framework, even in the absence of clear clinical symptoms or motor deficits. Morphological assessment of brain structures is a standard requirement in the regulatory toxicological studies supporting the risk assessment of chemical substances and it is a regulatory expectation that the anatomical structures belonging to the nigrostriatal pathway would be included and evaluated as part of the standard evaluation of the brain. Treatment related neuronal degeneration, when occurring as a consequence of the treatment, is generally dose-dependent in incidence and severity. However, if not accompanied by clinical signs or behavioral changes indicative of central nervous system pathology, minimal loss of DA neurons would likely remain undetected in the standard histological evaluation, due to the presence of non DA neurons or as a consequence of the subjectivity of non-quantifiable analysis, unless specific markers are used. As multiple forms of perturbation can affect the neurons, some changes are potentially still reversible (e.g. loss of TH or DA) and irreversibility should be confirmed as part of the assessment. It is then important to apply a sensitive and appropriate method (Switzer 2000) and evaluation of the phenotypic markers in the striatum and in the SNpc should be always performed as a minimum standard (Minnema et al., 2014) when investigating perturbation of the nigrostriatal pathway. It should additionally consider that rat is likely to be a poor model to capture this kind of hazard, as demonstrated by the poor sensitivity of rat to MPTP or related compounds and this should be taken into account for the design and interpretation of the studies.
Dissimilarities of chemical induced animal models to human disease are also important and should be carefully weighted when considering the duration and schedule of the study/treatment. Differently from the human disease, with the MPTP animal model, the damage occurs rapidly, is hardly progressive, is little age-dependent and formation of Lewy bodies is sometime not occurring (Efremova et al., 2015). Therefore, for different animals models, the standard 90 days toxicity study could not match with the chronic and progressive characteristics of the human disease and compensatory changes influencing DA metabolism and turnover and protein catabolism can occur during the treatment period with an impact on the time of onset of the lesion (Ossowska et al., 2005).

Domain of applicability:
This proposed AOP is neither sex-dependent nor associated with certain life stage; however, male aged animals are considered more sensitive. The relevance of this AOP during the developmental period has not been investigated. In vivo testing has no species restriction. However, host susceptibility is likely to have a relevant impact on the outcome of the studies and in this context, elements of stress and animal strain could have a profound impact on the outcome of the studies (Youdim et al., 2003; Li et al., 2005; Yin et al., 2011; Jiao et al., 2012; Jones et al., 2014). The mouse was the species most commonly used in the experimental models conducted with the chemical stressor paraquat and the C57BL/6J is considered the most sensitive mouse strain (Jiao et al., 2012; Smeyne et al., 2016). However, animal models (rodents in particular) would have limitations as they are poorly representative of the long human lifetime as well as of the human long-time exposure to the potential toxicants. Human cell-based models would likely have better predictivity for humans than animal cell models if biologically relevant by means of being able of recapitulate the key events in the toxicology and pathology pathway providing robust and repeatable results predictive of the chemical concentration that lead to a particular outcome. In this case, toxicokinetics information from in-vivo studies would be essential to test the respective concentrations in-vitro on human cells.

Essentiality of the key events:
Direct essentiality evidence is coming from experiments conducted with antioxidant agents or following manipulation of the biological systems protecting from or regulating ROS production and oxidative stress. Manifestation of motor symptoms differs in rodents and human and for this reason their value should depend upon its relationship to striatal dopaminergic function. Study designed to demonstrate recovery of clinical signs following DA replacement are limited with the chemical tool paraquat. Evidence of essentiality is however provided following unilateral intranigral injection of paraquat or in drosophila models. The overall WoE for the essentiality is strong.
Table 1 - Essentiality of the KE; WoE analysis
Support for essentiality of KEs | Are downstream KEs and/or the AO prevented if an upstream KE is blocked? | Strong: Direct evidence from specifically designed experimental studies illustrating essentiality for at least one of the important KEs (e.g. stop/ reversibility studies, antagonism, knock out models, etc.) | Moderate: Indirect evidence that sufficient modification of an expected modulating factor attenuates or augments a KE leading to increase in KEdown or AO | Weak: No or contradictory experimental evidence of the essentiality of any of the KEs
MIE - Redox Cycling of a chemical by mitochondrial | Strong | Overexpressing enzymes involved in O2 dismutation speci!cally located at the mitochondria prevents neuronal cell death in vitro (Rodriguez-Rocha et al., 2013; Filograna et al., 2016). Accordingly, depletion of mitochondrial SOD2 exacerbate PQ-toxicity in Drosophila (Kirby et al., 2002), while mitochondrial enzymes activity is restored and neuronal death in cortex reduced in SOD2 knock out animals treated with antioxidants (Hinerfeld et al., 2004). Mitochondrial aconitase knock down attenuated PQ induced H2O2 production and respiratory capacity de!ciency in neuronal cells (Cantu, 2011)
KE1 - Elevated mitochondrial ROS, dysfunction | Strong | In vitro, PQ toxicity both in terms of ROS production, mitochondrial dysfunction and neuronal death is rescued by several antioxidants (Hinerfeld et al., 2004; McCarthy et al., 2004; Peng et al. 2005; Chau et al., 2009, 2010; de Oliveira, 2016). Most of these drugs, like synthetic superoxide dismutase/catalase mimetics or SOD-fusion proteins also protect against PQ-induced oxidative damage and/or DA neurons degeneration in vivo (Hinerfeld et al., 2004; Peng et al., 2005; Choi, 2006) improving motor skills (Somayajulu-Nitu et al., 2009; Muthukumaran et al., 2014). Overexpression of antioxidant enzymes speci!cally at the mitochondria protects Drosophila and yeast from PQ-toxicity at low doses (Mockett et al., 2003; Tien Nguyen-nhu and Knoops, 2003). On the other hand, depletion of antioxidant systems exacerbates PQ toxicity both in vitro and in vivo (Van Remmen et al., 2004; Lopert et al., 2012; Liang et al., 2013). USP30, a deubiquitinase localised to mitochondria, antagonises mitophagy. Overexpression of USP30 removes ubiquitin in damaged mitochondria and blocks mitophagy. Reducing USP30 activity enhances mitochondrial degradation in neurons. Knockdown of USP30 in dopaminergic neurons protects "ies against paraquat toxicity in vivo, ameliorating defects in dopamine levels, motor function and organismal survival in Drosophila (Bingol et al., 2014). More in general, overexpression of Sods in DA neurons counteracts PQ-induced oxidative damage and reduces motor dysfunction in Drosophila (Filograna et al., 2016). Similarly, the use of antioxidants also restores PQ-induced motor activity in Drosophila (Jimenez-Del-Rio et al., 2010)
KE2 - Impaired, proteostasis | Moderate | Most of the experimental evidence supporting the essentiality is coming from experiments conducted in transgenic animals or studies conducted with the chemical stressor Rotenone and MPTP, known chemical toxins used to mimic PD (Dauer et al., 2002; Kirk, 2002, 2003; Klein, 2002; Lo Bianco, 2002; Lauwers, 2003; Fornai et al., 2005) Exposure to the chemical stressor paraquat of mice with inducible overexpression of familial PD-linked mutant a-syn in dopaminergic neurons of the olfactory bulb exacerbate the increase of soluble and insoluble a-syn expression, accumulation of a-syn at the dendritic terminals, reduction of autolysosomial clearance, mitochondrial condensation and damage. None of these effects occurs in PQ-treated mice with suppressed a-syn expression. Loss of DA neurons in the olfactory bulb is evident in PQ-treated mutant mice but not in both PQ-treated mice with suppressed a-syn expression (after doxycycline administration) and untreated mutant mice (Nuber et al., 2014) In vitro system overexpressing the neuroprotective molecular chaperone human DJ-1, showed more resistance to the proteasome impairment induced by paraquat. Similarly, preservation was observed in the same system following treatment with a known proteasome inhibitors (epoxomycin) (Ding and Keller, 2001). However, although evidence exists to support some essentiality of impaired proteostasis, a single molecular chain of events cannot be established
KE3 -Degeneration of DA neurons of nigrostriatal pathway | Strong | Clinical and experimental evidences show that the pharmacological replacement of the DA neurofunction by allografting fetal ventral mesencephalic tissues is successfully replacing degenerated DA neurons resulting in the total reversibility of motor deficits in an animal model and a partial effect is observed in human PD patients (Freed et al., 1990; Henderson et al., 1991; L!opez-Lozano et al., 1991; Spencer et al., 1992; Widner et al., 1992; Peschanski et al., 1994; Han et al., 2015). Concomitant administration of selective type B monoamine oxidase inhibitor slowed the progression parkinsonian motor symptoms induced by unilateral intranigral injection of paraquat which is expected to induce approximately 90% of neuronal loss. It provides a protective effect on the moderate injury elicited by PQ toxicity. A post-treatment administration of apomrphine, a DA agonist, induced controlateral circling behaviour which correlated well with the decrease of striatal DA (Liou, 1996, 2001). However, for most of the experiments conducted with paraquat, the amount of DA neuronal cell loss and drop in striatal DA was not consistent or below the threshold for triggering motor symptoms. In addition, studies showing an altered behaviour resulting from striatal drop in DA, lack a DA replacement strategy

Weight of evidence:
Response–response and incidence concordance
Toxicity mediated by redox cycling is based on acceptance of an electron by a chemical from a reductant, formation of a radical, and transfer of an electron to molecular oxygen. The process is leading to the generation of superoxide and mitochondria are one of the presumed sites where the chemical is initially reduced within the cell to form superoxide. This is the chemical based mechanism of action of the herbicide paraquat (PQ), which is therefore considered a suitable chemical tool/ stressor for exploring the link between the MIE and the AO. In animal models, PQ susceptibility is known to act synergistically with microglia leading to its activation (Purisai et al., 2007; Mitra et al., 2011). Microglia through plasma-membrane NADPH-oxidase may also activate the extracellular redox cycling of PQ favouring its transport within dopaminergic neurons (Rappold et al., 2011). The kinetic and metabolism of PQ is complex and the amount of PQ entering and accumulating into the brain is dependent on dose, route of administration, expression of transporters, animal age and strain.
Multiple genetic factors are also involved in host susceptibility which is likely to represent an important source of variability (Corasaniti et al., 1991; Youdim, 2003; Li et al., 2005; Tieu, 2011; Yin et al., 2011; Jiao et al., 2012). These elements are the possible/likely reason of lack of reproducibility of apical endpoints as observed in some studies conducted with this stressor (Breckenridge et al., 2013; Smyne et al., 2016).
In-vivo, the commonly used dose of 10 mg/kg administered i.p. leads to a brain concentration of around 3 uM after 6 doses (Prasad et al., 2009; Smeyne et al., 2016) and around 6–10 uM in striatum after 24 doses (Prasad et al., 2009). A single s.c. administration of 10 mg/kg leads to 3.88 + 0.79 lM serum concentration after 3 h reaching 0.36 + 0.09 uM in the extracellular space of the striatum (Shimizu et al., 2001). At this dose level (10 mg/kg i.p.), ambiguous results in terms of neuronal loss and occurrence of parkinsonian motor symptoms are reported in C57BL/6J mice (Thiruchelvam et al., 2000b; McCormack et al., 2002; Barlow et al., 2004; Li et al., 2005, 2012; Khwaja et al., 2007; Prasad et al., 2007, 2009; Fei et al., 2008; Cristovao et al., 2009; Fernagut et al., 2009; Mangano et al., 2009, 2011, 2012; Breckenridge et al., 2013; Watson, 2013; Minnema, 2014; Smeyne et al., 2016).
In order to integrate data on paraquat toxicity from widely different experimental models, ranging from cell cultures to repeat dose animal studies, the concentrations close to the target site were compared by classical approaches of in vitro in vivo extrapolation (IVIVE) based on the available publications. The lowest observed effect concentrations in vitro were in the range of 20 uM.
Concentrations up to 200 uM have been used for some studies. A variability of observed concentrations is expected from the fact that PQ needs a transporter to cross cell membranes, and that different oxidation states of PQ have different affinities for transporters (Rappold et al., 2011).
Thus, the levels of transporter expression, the presence of microglia and the oxidation state of PQ determine its intracellular concentration. This may explain variations of effective in vitro concentrations by at least 10-fold.
For the in vivo situation, different sets of data are available to estimate the PQ concentration in DA neurons. A study on average brain concentrations after 6 doses found an average brain concentration of 0.54 lg/g brain tissue, corresponding to an average brain tissue concentration of 3 lM (Smeyne et al., 2016). It needs to be assumed that some cells accumulate PQ, while others do not. Thus, intracellular concentrations in DA neurons may be considerably higher than 3 uM, considering the uptake of PQ. In another study, plasma concentrations and extracellular brain concentrations were measured 3 h after a single dose. Extracellular concentrations of 0.4 uM were reached in the brain (Shimizu et al., 2001). It needs to be assumed that this would be higher after multiple dosing. Indeed a study by Prasad et al., 2009 showed that the extracellular concentration in the striatum was around 3.3 uM after 6 doses and around 10 uM after 24 doses of 10 mg/kg i.p.
These data suggest that the brain concentration at the target site (inside DA neurons) is in the 1–2 digit uM range. This range overlaps well with the effective in vitro concentrations of 20–50 uM. Within the limits of accuracy possible (the intracellular concentrations have not been measured within DA neurons) this IVIVE shows that in vitro and in vivo active concentrations are within the same order of magnitude and thus aligned.
In a conservative approach, the range of brain concentration expected to represent the steady state (3–10 uM) of PQ can be considered only indicative and will be used in this AOP to define a possible probabilistic threshold of activation of the MIE leading to the AO. With the limited number of doses known from in-vivo studies, an intra (in the same) and inter (between) KE response–response relationship can be observed. A response–response relationship in the increase in activity of ROS scavenging enzymes can be observed (KE 1) in-vivo; however, the KE degeneration of dopaminergic neurons and the AO can only be seen at the threshold concentration in the brain of about 3–10 uM reached after repeated exposure to PQ 10 mg/kg bw, and not for higher doses due to the marked general toxicity (Mitra et al., 2011). The frequency of the KE degeneration of dopaminergic neurons and the AO were less than for the other key events. In this AOP, neuroinflammation was considered to have a direct effect on paraquat activation and on loss of DA neurons (Purisai et al., 2007; Rappold et al., 2011).
In vitro, an intra KEs response–response is evident, with some evidences of inter KEs response– response concordance. However, when multiple time of sampling are applied to the experimental design, the inter KEs response–response concordance is stronger. In-vitro, a strong response–response concordance between KE1 and cell death (KE 3) is evident (Figure 1). Overall, the response–response and incidence concordance was considered moderate.
Figure 1: PQ-induced ROS and Cell death (% over controls) at 24 h in neuronal cells. Points in the figure derive from the listed papers, targeted by the number associated to each symbol (1-de Oliveira 2016, 2-Gonz!alez-Polo 2007, 3-Lopert 2012, 4-Rodriguez-Rocha 2013, 5-Huang 2012, 6-Ding 2001, 7-Yang and Tiffany Castiglioni 2007) Data refers to different neuronal cell lines and primary cultures, and to different methods of detection. As such, single results have been calculated over their control to allow comparison between different studies.
Temporal concordance across the AOP
There is a strong agreement on the sequence of pathological events linking the MIE to the adverse outcome (Fujita et al., 2014). The temporal concordance is strong when considering the chronicity and progressive nature of the pathology of parkinsonian disorders. Temporal concordance among the KE 1, 2, 3 and AO can be observed in the experimental models of PD using the chemical stressors rotenone and MPTP (Betarbet, 2000, 2006; Sherer et al., 2003, Fornai et al., 2005) which are sharing the same KEs with this AOP but are caused by a different MIE. With the chemical stressor MPTP, to trigger the KE3 (i.e. degeneration of DA neurons in SNpc with presence of intracytoplasmic Lewy-like bodies) and motor de!cits (AO), proteostasis needs to be disturbed for a minimum period of time (Fornai et al., 2005) and this is similarly expected with chemicals inducing redox cycling like PQ (Ossowska et al., 2005). In vivo, with the chemical stressor PQ, evidence of temporal concordance is limited by the study design using single time-point descriptive assessment. In vitro, evidence of temporal concordance is limited by the fact that 24 and 48 h were the most investigated time points. Nevertheless, those papers taking into account shorter time points show that a good temporal concordance exist between MIE (4 h), KE2 (6 h) and KE3 (12–24 h) (Ding, 2001; Gonzalez-Polo, 2007; Cantu, 2011; de Oliveira, 2016). Based on the established knowledge on chronicity and progression of parkinsonian disorders, the temporal concordance is considered strong for this AOP up to the KE 3 (degeneration of DA neurons of nigrostriatal pathway). The occurrence of the AO outcome is strongly linked to the amount of DA in the striatum and to the loss of DA neurons in the SNpc. Following treatment with the chemical stressor/s the key events are observed in the proposed order in this AOP.
Table 2 - Response–Response and temporality concordance table in vitro
Concentration at the target site, in-vitro | MIE | KE1 - Elevetad mitochondrial ROS, dysfunction | KE2 - Impaired, proteostasis | KE3- Degeneration of DA neurons of nigrostriatal pathway
10 uM [1, 10, 12] | no data | +(at 24 h) | + (ALP 6 h, time- dependent at 24 h) | +(at 24 h)
20 10 to 50 uM [1, 2, 10] | no data | + (at 6 and 24 h; ne 3 h) | + (UPS at 6 h) | +(at 24 h)
50–200 uM [1, 2, 8, 10, 13] | ++ (at 24 and 48 h) | ++ (at 6 and 24 h) | ++ (UPS at 6 h) | ++ (at 24 and 48 h)
200 uM to 1 mM [3, 4, 7, 8, 9, 10, 12] | +++ (at 4, 6, 24 and 48 h) | ++ (at 4 and 6 h) +++ (at 24 h) | +++ (UPS at 48 h) ++ (ALP at 24 h) | ++/+++ (at 18, 24 and 48 h)
Table 3 - Response–Response and temporality concordance table in vivo
Concentration at the target site, in-vivo | MIE | KE1 - Elevetad mitochondrial ROS, dysfunction | KE2 - Impaired, proteostasis | KE3- Degeneration of DA neurons of nigrostriatal pathway | AO - Parkinsonian motor symptoms
Below 3 uM [15, 16] | + (4 weeks) | Increase activity in ROS scavenging enzymes + (4 week) | No data | Decrease in number of TH+ in SN + (at 4 week) | No locomotor deficit
About 3–10 uM [6,5, 13,14, 15] | ++ | Increased lipid peroxidation - (1 week) ++/+++ (2 week) +++ (6–9 week) Increase activity in ROSscavenging enzymes (4 week) ++ | Impaired proteostasis and autophagy ++ | Decrease in number of TH+ in SN - (1 week) + (at 2–4 week) | Locomotor deficit +(at 2–4 week)
Gonzalez-Polo 2007 [1]; Ding and Keller, 2001 [2]; Yang and Tiffany-Castiglioni, 2007 [3]; Cantu 2011 [4]; Breckenridge 2013 [5]; Prasad 2007 and 2009 [6]; Huang 2012 [7]; Lopert 2012 [8], *LDH as % of control and not of maximal release; Chau 2009 [9]; de Oliveira 2016 [10]; Garcia-Garcia 2013 [11]; Rodriguez-Rocha 2013 [12]; Patel 2006 [13]; McCormack 2005 [14]; Mitra et al. 2011 [15]; Brooks et al. 1999 [16].
+, ++, +++ are intended only to demonstrate intra and inter KEs relationship.
Strength, reproducibility of the experimental evidence, and specificity of association of AO and MIE
There is a strong agreement that ROS production and mitochondrial dysfunction can lead to neurodegeneration and motor symptoms of parkinsonian disorders and familial PD genes are also implicated in ROS production by mitochondria (Gandhi et al., 2009; Yao et al., 2011; Sanders et al., 2013; Fujita et al., 2014). The chemical stressor used for the empirical support, PQ, is a well-known substance with a toxicity primarily mediated by redox cycling (Day et al., 1999; Tieu, 2011). With PQ, ROS production and oxidative stress, impaired proteostasis, and loss of nigral dopaminergic neurons are reported (Brooks et al., 1999; McCormack et al., 2002; Mitra et al., 2011; Su et al., 2015). Some uncertainties on the initial mitochondrial involvement in triggering PQ redox-cycle in vivo exists due to the prolonged (consistent with a generalised oxidative stress) and repeated exposure and the use of general indicators of oxidative stress like lipid and protein oxidation. Degeneration of dopaminergic neurons (KE3) was tested in-vivo in many studies conducted in rat and mice with an higher prevalence of testing in mice. The estimated mean number of TH+ neurons in the SNpc or TH+ axons and terminals in the striatum was the common endpoint measured, with detailed neuropathology, neurochemistry and behavioural evaluation conducted more seldomly. Reproducibility of the effect of PQ on these parameters in mice was questioned by some authors (Thiruchelvam et al., 2000b; Cicchetti et al., 2005; Breckenridge et al., 2013; Minnema et al., 2014; Smeyne et al., 2016). For studies conducted in mice, a systematic review of the published literature that has evaluated the effects of PQ on the SNpc and striatum was included in Smeyne et al. (2016). The potential impact of animal, dose variables, stereological and methodological factors was evaluated. Despite the thorough evaluation conducted and the identi!cation of some methodological biases potentially affecting a number of studies, a signi!cant controversy remains regarding the reproducibility of the finding using PQ as a chemical stressor and a clear methodological bias affecting it cannot be fully established.
In addition in a number of studies performed with the chemical stressor PQ, loss of dopaminergic neurons (KE3)was not associated with an effect on striatal dopamine levels (Thiruchelvam et al., 2000b; McCormack et al., 2002). Although this can be due to the activation of compensatory effects or compensatory upregulation of TH activity in the striatum following PQ treatment (Thiruchelvam et al., 2000b; McCormack et al., 2002; Ossowska et al., 2005), this effect is known to be quantitatively linked to the loss of DA neurons and a threshold is likely to exists. The role and in"uence of the animal species, strain, age, route of administration, dose scheduling and susceptibility of neuronal population to the noxa on the outcome of the studies cannot be completely ruled out.
The occurrence of parkinsonian motor symptoms was not consistently reported for the chemical stressor PQ. Evidence on the occurrence of the AO can however be observed with PQ following unilateral intranigral administration where loss of neuronal cells was marked (ca. 90%). For most of the studies conducted with the tool chemical PQ administered by i.p. the amount of DA neuronal loss was relatively limited (e.g. 20–30%) and the AO i.e. parkinsonian motor symptoms, was therefore not consistently reported. These observations are in line with the human evidence that parkinsonian motor symptoms are only evident in PD when striatal DA drops approximately 80% (corresponding to a 60% DA neuronal cells loss (Jellinger et al., 2009). Indeed, the variability observed in the latest KE and in the AO, not clearly associated with methodological biases in some cases, could be well reflecting the variability in host susceptibility. This is particularly true when considering the complexity of the factors influencing the local disposition i.e. concentration at the target site of the chemical stressor. Considering the relevance of ROS production and oxidative damage in Parkinson’s models, it is expected that the speci!city of this AOP would be high. However, with the use of PQ as a unique chemical stressor supporting the empirical evidence, judging speci!city was not possible. Overall, the strength linking the MIE to the AO was considered high for this AOP; however, using PQ as a chemical tool, the reproducibility of some experimental evidence and the specificity of the association was considered moderate.
Uncertainties and Inconsistencies
- No direct evidence exists in the literature of PQ-induced O2°! production in vivo. The involvement of O2°! production is deduced by the ef!cacy of superoxide dismutase analogues to prevent/reduce PQ neurotoxicity.
- Besides mitochondria, cellular NADPH-oxidases (Rappold et al., 2011; Cristovao et al., 2012) also contribute to PQ-induced ROS production. Furthermore, in vitro data suggest that for time points of exposure longer than 48 h oxidative stress occurs both at mitochondria and cytosol. This makes it difficult to discriminate the source of PQ-induced ROS and the early involvement of mitochondria in vivo due to the extensive treatments and to the indirect detection of oxidative stress mainly by mean of lipid peroxidation and/or protein oxidation. Mitochondrial involvement is suggested by ex-vivo studies (Czerniczyniec et al., 2013, 2015).
- The exact molecular link from mitochondrial dysfunction to disturbed proteostasis is still unclear (Malkus et al., 2009; Zaltieri et al., 2015). Furthermore, whether impaired proteostasis and protein aggregation would cause the selective death of DA neurons in the SN still remains an uncertainty.
- The role of a-synuclein in neuronal degeneration is still unclear as well as the mechanisms leading to its aggregation.
- Priority of the pattern leading to cell death could depend on concentration, time of exposure and species/strain sensitivity; these factors have to be taken into consideration for the interpretation of the study’s result and extrapolation of potential low-dose chronic effect as this AOP refers to chronic exposure.
- Animal studies, conducted with the chemical stressor PQ, show little consistency in dose, timing of treatment, species, strain and age of animals. All these factors are included in the host susceptibility, possibly contributing to the variability observed. In particular, age and iron accumulation in SNpc are additional putative risk factors for reproducing degeneration of dopaminergic neurons in SNpc (Youdim et al., 2003; Li et al., 2005; Yin et al., 2011; Jiao et al., 2012)
- The ability of PQ to induce loss of DA neurons in SNpc in vivo is sometime equivocal and reproducibility of the finding is representing an uncertainty (Smyne et al., 2016). Some methodological biases could account for the lack of reproducibility observed in some studies (Smeyne et al., 2016); however, the same cannot be applied to all studies and the a significant controversy still remains. The role of host susceptibility factors as a matter of variability should be therefore considered.
- The model of striatal DA loss and its in"uence on motor output ganglia does not explain specific motor abnormalities observed in PD (e.g. resting tremor vs bradykinesia) (Obeso et al., 2000). Other neurotransmitters (ACh) may play additional roles in other brain areas like the olfactory bulb. Transfer to animal models of PD symptoms also represents an uncertainty.
- The role of neuronal plasticity in intoxication recovery and resilience is unclear.
- This AOP is a linear sequence of KEs. However, ROS production, mitochondrial dysfunction and impaired proteostasis are in"uencing each other and these are considered as uncertainties (Malkus et al., 2009).
- When measurement of loss of mitochondrial membrane potential is performed together with cell viability, the former is detected only in dead cells in PQ treated cells (on the contrary for MPTP and Rotenone is detected in alive cells suggesting this event precedes cell death). It is suggested that decrease PQ-induced neuronal death is independent on mitochondrial membrane potential (mmp) decrease. As such overexpression of Mn SOD (in mitochondria) prevents PQ-induced cell death but not mmp decrease (Rodriguez-Rocha, 2013).
- Paraquat-induced neurotoxicity could affect a subpopulation of DA neurons. This might explain why, once the maximum effect is reached, no further neuronal death occurs after supplementary exposures (McCormack et al., 2005). Another possibility is the development of defensive mechanisms, which preserve neurons from further toxicity. This hypothesis is consistent with the in vitro observation of an increased transcriptional activation of redoxsensitive antioxidant response elements and NF-jB, speci!cally induced from paraquat but not from rotenone and MPTP (Rodriguez-Rocha et al., 2013).
- The impact of paraquat upon the striatum appears to be somewhat less pronounced than the effects upon SN dopaminergic neuronal soma (Mangano et al., 2012). In addition, some authors have failed to find changes in striatal DA levels or behavioural impairment, even in the presence of loss of dopaminergic soma (Thiruchelvam et al., 2003). It is conceivable that compensatory/buffer downstream processes provoked by soma loss or variations in experimental design can possibly contribute to some of the inconsistencies observed across studies (Rojo et al., 2007; Prasad et al., 2009; Kang et al., 2010; Rappold et al., 2011).
- Dopaminergic neurons in SN and VTA seem to have a different susceptibility to the damage induced by paraquat (McCormack et al., 2006).
- Few hypothesis have been put forward to explain the selective vulnerability of the SN pc
dopaminergic pathway, although a de!ned molecular mechanism remains elusive. Elevated iron content in this region, that increase sensitivity to redox-damage catalysing the generation of ROS (Liddell et al., 2013) and regional distribution of transporters able to uptake PQ (i.e. DAT and Oct3) in combination with a high microglia population in the nigra (Rappold et al., 2011) have been evoked.
- The vulnerability of the dopaminergic pathway still remains circumstantial. Paraquat has been proposed to pass the blood-brain-barrier by mediation of neutral amino acid transportation (Shimizu et al., 2001; McCormack and DiMonte 2003). Accumulation of paraquat in the brain is reported to be age dependent, possibly indicating a role for the blood-brain-barrier permeability (Corasaniti et al., 1991); Dication paraquat has been reported not to be a substrate for dopamine transporter (Richardson et al., 2005). Nevertheless, Rappold et al. (2011) demonstrated that radical paraquat is transported by DAT and hence how the toxicant enters into dopaminergic neurons is still unclear. One possibility is extracellular paraquat reduction by membrane-bound NADPH oxidase with the formed paraquat monocation radical entering DA neurons by neuronal DAT (Rappold et al., 2011).
- Exposure to paraquat may decrease the number of nigral neurons without triggering motor impairment (Fernagut, 2007). This can be consequent to the low level of DA reduction or limited neuronal loss observed following the treatment.
- The repeat dose administration of 10 mg/kg i.p. is likely representing the maximum tolerated dose of the chemical stressor. The observed movement disorders can, at least in part, come from systemic illness and the contribution of systemic pathological changes to the observed movement disorders cannot ruled out (Cicchetti et al., 2005).
- There is uncertainty concerning the real brain concentration that is triggering this AOP. In addition, because of the complexity of the kinetic e metabolism, including local disposition of PQ in the SNpc, extrapolation of the in vitro concentration to in vivo scenario is an uncertainty.
Weight of Evidence (WoE)
ROS generation and deregulation of ROS management by dysfunctional mitochondria is known to be a crucial event in neurodegeneration in general and for dopaminergic neurons in SNpc in particular when considering the unique susceptibility of these neurons (Fujita et al., 2014; Sanders et al., 2013).
Familial forms of PD include genes (i.e. PINK1 and DJI) that are implicated in ROS management by mitochondria resulting in mitochondrial DNA damage as a downstream effect (Gandhi et al., 2009; Horowitz et al., 2010; Yao et al., 2011; Fujita et al., 2014).
Biological plausibility
The biological plausibility for the KEs relationship linking the MIE to the AO is strong based on the existing knowledge of PD pathogenesis and parkinsonian syndrome. As PQ is the only tool compound so far analysed and comprehensively studied, analogy is considered moderate as the KE relationship is only plausible based on the supporting analogy with PD, but a scienti!c understanding on the relationship between a chemically induced redox cycler and parkinsonian motor de!cits is not completely established. ROS generation is mechanistically recognised as a cause of PD and parkinsonian syndrome. Mouse and rat are the most frequently used animal models to support this AOP using the tool compound PQ. Strain differences in susceptibility are reported for the experiments conducted with the chemical stressor PQ (Prasad et al., 2009; Smyne et al., 2016). The same pattern of effects has been observed in a different test species i.e. drosophila. Overall the consistency of this AOP was considered moderate to high.
Table 4 - Biological plausibility of the KERs; WoE analysis
Support for biological plausibility of KERs | Is there a mechanistic (i.e. structural or functional) relationship between KEup and KEdown consistent with established biological knowledge? | Strong: Extensive understanding of the KER based on extensive previous documentation and broad acceptance | Moderate: The KER is plausible based on analogy to accepted biological relationships, but scientific understanding is not completely established | Weak: There is empirical support for a statistical association between KEs but the structural or functional relationship between them is not understood
MIE to KE1 | Strong | Chemical redox cycler with electron reduction potential more negative than O2 are effective superoxide producer (Cohen and Doherty, 1987; Mason 1990). Based on the properties of the chemical redox cycler, mitochondria may represent the primary site for chemical redox cycling due to the electron release mainly from complex I and complex III (Selivanov et al., 2011). This has been clearly demonstrated for the chemical tool paraquat, a known redox cycler inducer, in isolated mitochondria, cells, rodents, flies and yeast (Mockett et al., 2003; Tien Nguyen-nhu and Knoops, 2003; Castello et al., 2007; Rodriguez-Rocha et al., 2013). It is well established that superoxide formation will give rise to the production of different reactive oxygen species at the mitochondria, which in turn will lead to mitochondrial dysfunction (Turrens, 2003; Andreyev et al., 2005; Murphy, 2009). Mitochondria isolated from the striatum of PQ-exposed rats overproduce ROS and are dysfunctional (Czerniczyniec et al., 2013, 2015). Similarly, knocking down mitochondrial SOD induces an excessive endogenous production of superoxide (mimicking the effect or redox cycler compounds) and alters the activity of tricarboxylic acid cycle enzymes and respiratory complexes (Hinerfeld et al., 2004). The activity of most of these enzymes is rescued via antioxidant treatment linking endogenous mitochondrial oxidative stress to mitochondrial dysfunction (Hinerfeld et al., 2004). Diquat, a potent redox cycling compound can induce ROS production following intrastriatal administration (Djukic et al. 2012), enhance reactive oxygen species production and elicits an antioxidant response in SH-SY5Y neuroblastoma cell line (Slaughter et al., 2001; Nisar et al., 2015)
KE1 to KE2 | Moderate | The weight of evidence supporting the biological plausibility behind the relationship between mitochondrial dysfunction and impaired proteostasis, including the impaired function of UPS and ALP that results in decreased protein degradation and increase protein aggregation is well documented but not fully understood. It is well established that the two main mechanisms that normally remove abnormal proteins (UPS and ALP) rely on physiological mitochondrial function. The role of oxidative stress, due to mitochondrial dysfunction, burdens the proteostasis with oxidised proteins and impairs the chaperone and the degradation systems. This leads to a vicious circle of oxidative stress inducing further mitochondrial impairment (McNaught and Jenner, 2001; Moore et al., 2005; Powers et al., 2009; Zaltieri et al., 2015). Furthermore, the interaction of mitochondrial dysfunction and UPS /ALP deregulation plays a pivotal role in the pathogenesis of PD (Sherer et al., 2002; Fornai et al., 2005; Pan et al., 2008; Dagda et al., 2013)
KE2 to KE3 | Moderate | It is well known that impaired proteostasis refers to misfolded and aggregated proteins including alpha-synuclein, autophagy, deregulated axonal transport of mitochondria and impaired traf!cking of cellular organelles. Evidences are linked to PD and experimental PD models as well as from genetic studies (McNaught et al., 2001, 2003, 2004; Matsuda and Tanaka, 2010; Rappold et al., 2014; Tieu et al., 2014). Strong evidence for degeneration of the nigrostriatal pathway comes from the experimental manipulations that directly induce the same disturbances of proteostasis as observed in PD patients (e.g. viral mutated alpha-synuclein expression). However, a clear mechanistic proof for the understanding of the exact event triggering cell death is lacking
KE3 to AO | Strong | The mechanistic understanding of the regulatory role of striatal DA in the extrapyramidal motor control system is well established. The loss of DA in the striatum is characteristic of all aetiologies of PD and is not observed in other neurodegenerative diseases (Bernheimer et al., 1973; Reynolds et al., 1986). Characteristic motor symptoms such as bradykinesia, tremor, or rigidity are manifested when more than 80% of striatal DA is depleted as a consequence of SNpc DA neuronal degeneration (Koller et al., 1992), possibly corresponding to approximately 60% of neuronal cell loss (Jellinger et al., 2009). However, when considering these quantitative thresholds, experimental evidences with the tool chemical paraquat are inconsistent